Pathway figure: Scheme of the ethylene signaling pathway leading to the onset of leaf senescence
Paper: The roles of ethylene and transcription factors in the regulation of onset of leaf senescence. Tomotsugu Koyama. Front Plant Sci. 2014;5:650. PMC4243489, F2

Caption: Scheme of the ethylene signaling pathway leading to the onset of leaf senescence. (A) In mature leaves, the detection of ethylene activates the downstream signaling pathway leading to SAG induction and leaf senescence. (B) In young and mature leaves, the receptors constitutively repress the downstream signaling in the absence of ethylene. (C) In young leaves, the detection of ethylene activates the downstream signaling pathway, but does not itself induce leaf senescence. Note that EIN2 and EIN3 are active and induce some ethylene responses, but not leaf senescence by an uncharacterized mechanism, in which some regulators of leaf development are likely involved. Arrows and bars at the end of each line show positive and negative regulations, respectively. Solid lines and black gene names designate the active form, while dotted lines and gray gene names indicate the inactive form. Several transcription factors (TFs) and signals such as jasmonic acid are not drawn in this scheme owing to space limitations. A detailed description on the scheme is presented in the main text.
